3PG transport in Acinetobacter baumannii AYE
Subsystem of Curated model of A. baumannii AYE (BioModels MODEL2406250007), a genome-scale metabolic model of Acinetobacter baumannii AYE. It holds 1 reaction.

1. 3 Phospho D glycerate transport inout via proton symport (3PGt6)
   3-Phospho-D-glycerate [extracellular space] + H+ [extracellular space] -> 3-Phospho-D-glycerate [cytosol] + H+ [cytosol]